Regulator: MTA1
Type: protein
Organism: Homo sapiens
Identifier: Q13330
Protein name: Metastasis-associated protein MTA1

Targets:
MTA1 up-regulates the activity of CLOCK/BMAL1 (complex) by binding. PMID 24089055
MTA1 destabilizes COP1 by binding. PMID 19805145
MTA1 is a component of MBD2/NuRD complex (complex). PMID 27098840
MTA1 is a component of MBD3/NuRD complex (complex). PMID 27098840
MTA1 is a component of MTA1/DJ1 complex (complex). PMID 21368136
MTA1 increases the expression of CXCL1 by transcriptional regulation (indirect). PMID 18719363
MTA1 increases the expression of SNAI1 by transcriptional regulation (indirect). PMID 18719363
MTA1 increases the expression of SNAI2 by transcriptional regulation (indirect). PMID 18719363
MTA1 represses the expression of CDH1 by transcriptional regulation (indirect). PMID 18719363
MTA1 represses the expression of EPHA2 by transcriptional regulation (indirect). PMID 22184117
MTA1 represses the expression of MTA3 by transcriptional regulation (indirect). PMID 18719363